Reaction: 2-Dehydro-3-deoxy-D-xylonate <-> Pyruvate + Glycolaldehyde (SABIO-RK)
Pathways: Metabolic pathways; Pentose and Glucuronate interconversions
KEGG Reaction: R01782
MetaNetX Reaction: MNXR147418
Rhea Reaction: 20612
MetaCyc Reaction: 4.1.2.28-RXN

Burkholderia xenovorans LB400: 4-hydroxy-2-oxovalerate aldolase (EC 4.1.3.39), bphI (P51015). Source: Comparison of two metal-dependent pyruvate aldolases related by convergent evolution: substrate specificity, kinetic mechanism, and substrate channeling (PMID 20364820).
  - Glycolaldehyde + Pyruvate => 2-Dehydro-3-deoxy-D-xylonate; cofactor Mn2+; rate law Michaelis-Menten; recombinant; pH 8, 25 °C; concentration(Pyruvate) 0.1 M, Km(Glycolaldehyde) 0.1246 ± 0.0096 M, kcat/Km(Glycolaldehyde) 3.7 ± 0.31 M^-1 s^-1, concentration(unknown compound) 0.12 mg/ml, kcat 0.4 ± 0.01 s^-1, concentration(Mn2+) 0.002 M
Escherichia coli: Aldehyde-lyases (EC 4.1.2), hpcH (Q47098). Source: Comparison of two metal-dependent pyruvate aldolases related by convergent evolution: substrate specificity, kinetic mechanism, and substrate channeling (PMID 20364820).
  - Pyruvate + Glycolaldehyde => 2-Dehydro-3-deoxy-D-xylonate; cofactor Co2+; rate law Michaelis-Menten; recombinant; pH 8, 25 °C; kcat 175.5 ± 8.8 s^-1, concentration(Co2+) 0.002 M, Km(Glycolaldehyde) 0.0333 ± 0.0061 M, concentration(unknown compound) 0.0077 mg/ml, kcat/Km(Glycolaldehyde) 5270 ± 300 M^-1 s^-1, concentration(Pyruvate) 0.1 M